Possible Homo sapiens genes, matched automatically to the figure's text: HMGB1, TLR4, IL1B

Caption: Graphic summary of the findings of the present study. This study suggests that miR-199a-3p plays a negative regulatory role in the cervical epithelial inflammatory process during preterm birth. Furthermore, miR-199a-3p regulates the inflammatory process by targeting HMGB1 to modulate the TLR4/NF-κB pathway. miR, microRNA; HMGB1, high-mobility group box 1 protein; TLR4, toll-like receptor 4; IL, interleukin; TNF, tumor necrosis factor.
Paper: miR-199a-3p suppresses cervical epithelial cell inflammation by inhibiting the HMGB1/TLR4/NF-κB pathway in preterm birth. Juan Peng, et al. Mol Med Rep. 2020 Aug;22(2):926-938. PMC7339783, F9
Pathway figure: Graphic summary of the findings of the present study
